jadomycin biosynthesis (MetaCyc pathway; reactions matched in BKMS-react)

- acetyl-CoA carboxylase (EC 6.4.1.2) [Homo sapiens ACACA, ACACB; Mus musculus Acaca, Acacb; Saccharomyces cerevisiae S288C ACC1, HFA1; Arabidopsis thaliana ACC1, ACC2]; propionyl-CoA carboxylase (EC 6.4.1.3) [Homo sapiens PCCA, PCCB; Mus musculus Pcca, Pccb; Bacillus subtilis subsp. subtilis str. 168 yqjD]; methylcrotonoyl-CoA carboxylase (EC 6.4.1.4) [Homo sapiens MCCC1, MCCC2; Mus musculus Mccc1, Mccc2; Arabidopsis thaliana MCCA, MCCB]: ATP + acetyl-CoA + hydrogencarbonate = ADP + phosphate + malonyl-CoA
   note: two-step reaction (see R04385 + R04386); natural substrates
   ids: KEGG R00742; MetaCyc ACETYL-COA-CARBOXYLTRANSFER-RXN; SABIO-RK 542; BRENDA BR6444
- no enzyme assigned: acetyl-CoA + malonyl-CoA + H2O + H+ = 3,5,7,9,11,13,15,17,19-nonaoxoicosanoate + coenzyme A + CO2
   note: natural substrates
   ids: MetaCyc RXN-11975
-  (EC 2.3.1): 3,5,7,9,11,13,15,17,19-nonaoxoicosanoate + H+ + NADPH + dioxygen = UWM6 + CO2 + H2O + NADP+
   note: natural substrates
   ids: MetaCyc RXN-11977
- no enzyme assigned: prejadomycin + dioxygen + NADPH + H+ = 8-methyltetraphene-1,5,6,11,12-pentol + H2O + NADP+
   note: natural substrates
   ids: MetaCyc RXN-11982
- no enzyme assigned: prejadomycin + dioxygen + NADH + H+ = 8-methyltetraphene-1,5,6,11,12-pentol + H2O + NAD+
   note: natural substrates
   ids: MetaCyc RXN-11982_WOP
- no enzyme assigned: 8-methyltetraphene-1,5,6,11,12-pentol + dioxygen = dehydrorabelomycin + hydrogen peroxide
   note: natural substrates
   ids: MetaCyc RXN-11983
- no enzyme assigned: dehydrorabelomycin + dioxygen = H+ + 3-(2-formyl-6-hydroxy-4-methylphenyl)-8-hydroxy-1,4-dioxonaphthalene-2-carboxylate
   note: natural substrates
   ids: MetaCyc RXN-11984
-  (EC SPONTANEOUS): 3-(2-formyl-6-hydroxy-4-methylphenyl)-8-hydroxy-1,4-dioxonaphthalene-2-carboxylate + L-isoleucine = (3aS)-jadomycin A + CO2 + H2O
   note: The key step of the jadomycin biosynthesis is the oxidative opening of the 5,6-bond of an angucyclinone intermediate, which likely leads to the formation of an aldehyde that can easily react with the amino acid isoleucine, thereby forming an aldimine. This amino acid incorporation can be either an enzyme-catalyzed or a spontaneous reaction. However, the product has been shown to be a mixture of 5-diastereomers, supporting a nonenzymatic reaction. In addition, when other amino acids were provided in excess, it was shown that they are incorporated into the jadomycin skeleton, further supporting this assumption |CITS: [15070349]|.; natural substrates
   ids: MetaCyc RXN-11985
-  (EC 2.3.1): dTDP-beta-L-digitoxose + (3aS)-jadomycin A = (3aS)-jadomycin B + dTDP + H+
   note: natural substrates
   ids: MetaCyc RXN-11995
-  (EC 4.2.1); no enzyme assigned: UWM6 <=> 2,3-Dehydro-UWM6 + H2O
   note: natural substrates
   ids: KEGG R09342; MetaCyc RXN-11981
Gene names in square brackets are Swiss-Prot proteins with that EC number.